Glycerol degradation via glycerol kinase pathway in Lachnoclostridium phytofermentans (strain ATCC 700394 / DSM 18823 / ISDg) (Clostridium phytofermentans)

Class: Polyol metabolism

Sub-pathway: sn-glycerol 3-phosphate from glycerol
Step 1 of 1: Glycerol kinase, gene glpK (Cphy_0041), UniProt A9KQC2, EC 2.7.1.30
  glycerol + ATP = sn-glycerol 3-phosphate + ADP + H(+) [RHEA:21644]
  Regulation: Activated by phosphorylation and inhibited by fructose 1,6-bisphosphate (FBP).
  Function: Key enzyme in the regulation of glycerol uptake and metabolism. Catalyzes the phosphorylation of glycerol to yield sn-glycerol 3-phosphate.
  Evidence for the pathway: by sequence model
